MNXR97914: Transport into the mitochondria (carnitine)

Reaction: (9E)-octadec-9-enoylcarnitine (MNXM8576) [side 1] = (9E)-octadec-9-enoylcarnitine (MNXM8576) [side 2]
Mass and charge balanced. Transport between compartments.
Compounds:
- (9E)-octadec-9-enoylcarnitine (MNXM8576; chebi:86038), C25H47NO4, charge 0, SMILES CCCCCCCC/C=C/CCCCCCCC(=O)OC(CC(=O)[O-])C[N+](C)(C)C

The same reaction in each source database:
- BiGG ELAIDCRNt (Transport into the mitochondria (carnitine)): Elaidic carnitine [mitochondrion] = Elaidic carnitine [cytosol]
- BiGG ELAIDCRNtd (Transport of Elaidic Carnitine by Diffusion): Elaidic carnitine [extracellular] = Elaidic carnitine [cytosol]
- BiGG EX_elaidcrn_e (Exchange of Elaidic Carnitine): Elaidic carnitine [model boundary] = Elaidic carnitine [extracellular]
- VMH ELAIDCRNt: Elaidic carnitine [cytosol] => Elaidic carnitine [mitochondrion]
- VMH ELAIDCRNtd: Elaidic carnitine [cytosol] => Elaidic carnitine [extracellular]
- VMH ELAIDCRNtr: Elaidic carnitine [extracellular] => Elaidic carnitine [cytosol]
